L-tyrosine biosynthesis in Shewanella oneidensis (strain ATCC 700550 / JCM 31522 / CIP 106686 / LMG 19005 / NCIMB 14063 / MR-1)

Class: Amino-acid biosynthesis

Sub-pathway: (4-hydroxyphenyl)pyruvate from prephenate (NAD(+) route)
Step 1 of 1: T-protein, gene tyrA (SO_1362), UniProt Q8EH68, EC 5.4.99.5, 1.3.1.12
  chorismate = prephenate [RHEA:13897]
  prephenate + NAD(+) = 3-(4-hydroxyphenyl)pyruvate + CO2 + NADH [RHEA:13869]
  Location: Cytoplasm
